An atlas of genetic influences on human blood metabolites
An atlas of genetic influences on human blood metabolites. So-Youn Shin, et al. Nat Genet. 2014 Jun;46(6):543-550. PMC4064254, F2

The network view was built by combining genetic associations with a GGM network created from metabolite concentrations. A. Each node represents either a set of metabolites belonging to the same pathway (circular nodes) or a genetic locus (diamond-shaped nodes). An edge between a pathway and a locus was drawn if at least one metabolite showed a genome-wide significant association with the locus. A line between two pathway nodes was drawn if there was at least one connection in the underlying metabolite GGM network between two metabolites of the respective pathways (see ). Node color keys are the same as in . Numbers within metabolite loci indicate pathway name as detailed in the legend. Numbers associated with each pathway name indicate the number of metabolites contained within each pathway node. B. Example of a network with full-detail resolution. The network is provided in digital form for interactive viewing at the supporting online website (see ). The fully annotated network is also available for download in Cytoscape format from the same website.

Automatic matches of the figure's words to Homo sapiens gene names (unchecked): ACMSD, LIPC, APOE, BHMT, CBS, NUBP2, AGXT, FADS1, ALX3, PSPH, ALOX12, PHGDH, SCD, ABCC1, SLC22A4, ACE, ANKH, SCAPER, PAOX, CETP, COMT, MGAM, CRAT, PRODH, SH2B3, GCKR, GGT1, ARSA, SLC6A20, ANPEP, OPLAH, GLS2, PAH, DDC, FMO3, ADHFE1, PM20D2, ABCC4, TYMP, GMPR
